class a rhodopsin lipid prostanoid
Organism: Homo sapiens
Source: GPCRdb, functional category of intercellular communication
Parent category: receptor

Members (9):
PTGDR, PTGDR2, PTGER1, PTGER2, PTGER3, PTGER4, PTGFR, PTGIR, TBXA2R